(R)-mevalonate biosynthesis in Methanosarcina acetivorans (strain ATCC 35395 / DSM 2834 / JCM 12185 / C2A)

Class: Metabolic intermediate biosynthesis

Sub-pathway: (R)-mevalonate from acetyl-CoA
Step 2 of 3: Hydroxymethylglutaryl-CoA synthase, gene MA_4041, UniProt Q8TIV0, EC 2.3.3.10
  acetoacetyl-CoA + acetyl-CoA + H2O => (3S)-3-hydroxy-3-methylglutaryl-CoA + CoA + H(+) [RHEA:10188]
  Function: Catalyzes the condensation of acetyl-CoA with acetoacetyl-CoA to form 3-hydroxy-3-methylglutaryl-CoA (HMG-CoA). Functions in the mevalonate (MVA) pathway leading to isopentenyl diphosphate (IPP), a key precursor for the biosynthesis of isoprenoid compounds that are building blocks of archaeal membrane lipids.
  Evidence for the pathway: by sequence model
